(S)-Coclaurine (cpd03676) in ModelSEED biochemistry

formula C17H20NO3, charge 1, mass 285.0; SMILES COc1cc2c(cc1O)[C@H](Cc1ccc(O)cc1)[NH2+]CC2; InChIKey LVVKXRQZSRUVPY-HNNXBMFYSA-O

Synonyms: (S)-1,2,3,4-Tetrahydro-1-[(4-hydroxyphenyl)methyl]-6-methoxy-7- isoquinolinol; (S)-1,2,3,4-Tetrahydro-1-[(4-hydroxyphenyl)methyl]-6-methoxy-7-isoquinolinol; (S)-coclaurinium cation; 1-(p-Hydroxybenzyl)-6-methoxy-7-hydroxy-1,2,3,4- tetrahydroisoquinoline; 1-(p-Hydroxybenzyl)-6-methoxy-7-hydroxy-1,2,3,4-tetrahydroisoquinoline

KEGG C06161; ChEBI 57581

Formed in:
- S-Adenosyl-L-methionine + (S)-Norcoclaurine <=> S-Adenosyl-homocysteine + H+ + (S)-Coclaurine (rxn03472, EC 2.1.1.128)
- (S)-Coclaurine [inside] <=> (S)-Coclaurine [outside] (rxn31845)
Consumed in:
- S-Adenosyl-L-methionine + (S)-Coclaurine <=> S-Adenosyl-homocysteine + H+ + (S)-N-Methylcoclaurine (rxn03208, EC 2.1.1.115, 2.1.1.140)
- NADPH + O2 + H+ + (R)-N-Methylcoclaurine + (S)-Coclaurine => 2 H2O + NADP + 2'-Norberbamunine (rxn03525, EC 1.14.21.3)
- (S)-Coclaurine => N-Norreticuline (rxn12102)